SCFA-HDAC-HAT interaction on intracellular signaling pathways
Short-chain fatty acids: key antiviral mediators of gut microbiota. Zhiqiang Xu, et al. Front Immunol. 2025;16(NA). PMC12331605, F5

Schematic representation of SCFA-HDAC-HAT interaction on intracellular signaling pathways. The schematic illustrates the molecular mechanisms by which short-chain fatty acids (SCFAs), histone deacetylases (HDACs), and histone acetyltransferases (HATs) modulate toll-like receptor (TLR), G-protein-coupled receptor (GPCR), B-cell receptor (BCR), and T-cell receptor (TCR) signaling pathways. Upon activation, these receptor cascades converge to regulate downstream networks, including NF-κB, JNK, p38, ERK, and mTOR, in a cell-context-specific manner. Notably, activated transforming growth factor β-activated kinase 1 (TAK1) contributes to the ERK signaling through a less characterized mechanism, potentially involving cross-talk with Raf kinases (236). Collectively, these pathways orchestrate effector T and B cell differentiation and antiviral immunity. RSK, ribosomal S6 kinase; AMPK, AMP-activated protein kinase; TSC, tuberous sclerosis complex; Rheb, Ras homolog enriched in brain; mTORC1, mammalian target of rapamycin complex 1; CREB, cAMP response element-binding protein; MSK, mitogen- and stress-activated protein kinase; STAT, signal transducer and activator of transcription; TRC, transcriptional repression complex. The figure was created using BioRender (https://BioRender.com)

Text mining of the figure suggests these Homo sapiens genes: TLR4, MYD88, BCR, TAB2, TAB1, TSC2, TSC1, RHEB, STAT1, STAT3, MYC
